Receptor: Prkca
Organism: Mus musculus
Protein name: Protein kinase C alpha type

Ligands in cell-cell communication lists:
Rgs2 (Regulator of G protein signaling 2): listed by Ding 2016